EC 2.4.1.B51: diglucosylarchaeol synthase (BRENDA)
Reaction: UDP-alpha-D-glucose + 1,2-diphytanyl-sn-glycero-3-O-beta-D-glucoside = UDP + 1,2-diphytanyl-sn-glycero-3-O-(6-O-beta-D-glucosyl)-beta-D-glucoside
Class: Transferases > Glycosyltransferases > Hexosyltransferases
Synonyms: DGA synthase, MGA:UDP-glucose beta-1,6-glucosyltransferase
BRENDA pathways: lipid metabolism

Morii, H.; Eguchi, T.; Koga, Y. In vitro biosynthesis of ether-type glycolipids in the methanoarchaeon Methanothermobacter thermautotrophicus (2007), J. Bacteriol., 189, 4053-4061.
Organisms: Methanothermobacter thermautotrophicus, Methanothermobacter thermautotrophicus DSM 1053
Natural substrates and products: UDP-alpha-D-glucose + 1,2-diphytanyl-sn-glycero-3-O-beta-D-glucoside -> UDP + 1,2-diphytanyl-sn-glycero-3-O-(6-O-beta-D-glucosyl)-beta-D-glucoside (the enzyme is involved in the biosynthesis of ether-type glycolipids) [Methanothermobacter thermautotrophicus]
Substrates and products: UDP-alpha-D-glucose + 1,2-diphytanyl-sn-glycero-3-O-beta-D-glucoside -> UDP + 1,2-diphytanyl-sn-glycero-3-O-(6-O-beta-D-glucosyl)-beta-D-glucoside [Methanothermobacter thermautotrophicus]
Metals and ions: Ca2+ (5-10 mM activites 20% compared to Mg2+) [Methanothermobacter thermautotrophicus]; K+ (stimulates, maximum activity at 0.5 M) [Methanothermobacter thermautotrophicus]; Mg2+ (requires 10 mM Mg2+ for maximal activity) [Methanothermobacter thermautotrophicus]
Activators (+): 1-archaetidyl-1D-myo-inositol (addition of archaetidylinositol is essential) [Methanothermobacter thermautotrophicus]
Localisation: membrane [Methanothermobacter thermautotrophicus]
pH optimum: 8 [Methanothermobacter thermautotrophicus]
pH range: 6.7-8.9 (pH 6.7: about 65% of maximal activity, pH 8.9: about 50% of maximal activity) [Methanothermobacter thermautotrophicus]
Temperature optimum: 60 °C (assay at) [Methanothermobacter thermautotrophicus]
Names used: DGA synthase [Methanothermobacter thermautotrophicus]; MGA:UDP-glucose beta-1,6-glucosyltransferase [Methanothermobacter thermautotrophicus]